ZDB-PUB-180418-33
GO-CAM causal activity model. Organism: Danio rerio.
Gene products: myd88

Activities:
1. activity of myd88 [PMID 29651289]
   is causally upstream of or within positive regulation of lipopolysaccharide-mediated signaling pathway [PMID 29651289]